A KEGG ortholog group

## Functional classification
KEGG Orthology (KO) > Brite Hierarchies > Protein families: genetic information processing > Transcription factors
Transcription factors > Eukaryotic type > Helix-turn-helix > Homeo domain ANTP: NKL

The ortholog described above: homeobox protein Nkx-2.8
KEGG ortholog K09347
Symbol: NKX2-8

## Genes in model organisms
Homo sapiens (human): NKX2-8
Mus musculus (house mouse): Nkx2-9
Rattus norvegicus (rat): Nkx2-8
Danio rerio (zebrafish): nkx2-9

## References
Yu C et al. The tumor-suppressor gene Nkx2.8 suppresses bladder cancer proliferation through upregulation of FOXO3a and inhibition of the MEK/ERK signaling pathway. Carcinogenesis 33:678-86 (2012) doi:10.1093/carcin/bgr321
